Organism: Aeromonas salmonicida (strain A449)

Sub-pathway: XMP from xanthine
Step 1 of 1: Xanthine-guanine phosphoribosyltransferase, gene gpt (ASA_0890), UniProt A4SJF2, EC 2.4.2.-, 2.4.2.22
  guanine + 5-phospho-alpha-D-ribose 1-diphosphate => GMP + diphosphate [RHEA:25424]
  xanthine + 5-phospho-alpha-D-ribose 1-diphosphate => XMP + diphosphate [RHEA:10800]
  hypoxanthine + 5-phospho-alpha-D-ribose 1-diphosphate => IMP + diphosphate [RHEA:17973]
  Cofactors: Mg(2+)
  Location: Cell inner membrane; Peripheral membrane protein
  Evidence for the pathway: by sequence model

Pathway: XMP biosynthesis via salvage pathway (purine metabolism) in Aeromonas salmonicida (strain A449).
